Haecon_GEMv05: Fatty acid activation (cytosolic)
Organism: Haemonchus contortus
67 reactions and 5 genes.

1. Butanoate:CoA ligase (AMP-forming) (MAR00156), EC 6.2.1.2
   ATP + butyrate + CoA → AMP + butyryl-CoA + PPi  (cytosol)
   Genes: V3C99_019068

2. MAR00165, EC 6.2.1.2
   ATP + CoA + valeric acid → AMP + pentanoyl-CoA + PPi  (cytosol)
   Genes: V3C99_019068

3. MAR00168, EC 6.2.1.2
   ATP + CoA + hexanoic acid → AMP + hexanoyl-CoA + PPi  (cytosol)
   Genes: V3C99_019068

4. MAR00171, EC 6.2.1.2
   ATP + CoA + heptylic acid → AMP + heptanoyl-CoA + PPi  (cytosol)
   Genes: V3C99_019068

5. MAR00174, EC 6.2.1.2
   ATP + CoA + octanoic acid → AMP + octanoyl-CoA + PPi  (cytosol)
   Genes: V3C99_019068

6. MAR00177, EC 6.2.1.2
   ATP + CoA + nonanoic acid → AMP + nonanoyl-CoA + PPi  (cytosol)
   Genes: V3C99_019068

7. MAR00180, EC 6.2.1.2
   ATP + CoA + decanoic acid → AMP + decanoyl-CoA + PPi  (cytosol)
   Genes: V3C99_019068

8. MAR00184, EC 6.2.1.2
   ATP + CoA + undecylic acid → AMP + PPi + undecanoyl-CoA  (cytosol)
   Genes: V3C99_019068

9. MAR00188, EC 6.2.1.3
   ATP + CoA + lauric acid → AMP + lauroyl-CoA + PPi  (cytosol)
   Genes: V3C99_001177 or V3C99_008910 or V3C99_019229

10. MAR00192, EC 6.2.1.3
   ATP + CoA + tridecylic acid → AMP + PPi + tridecanoyl-CoA  (cytosol)
   Genes: V3C99_001177 or V3C99_008910 or V3C99_019229

11. MAR00196, EC 6.2.1.3
   ATP + CoA + myristic acid → AMP + myristoyl-CoA + PPi  (cytosol)
   Genes: V3C99_001177 or V3C99_008910 or V3C99_019229

12. MAR00200, EC 6.2.1.3
   (9E)-tetradecenoic acid + ATP + CoA → (9E)-tetradecenoyl-CoA + AMP + PPi  (cytosol)
   Genes: V3C99_001177 or V3C99_008910 or V3C99_019229

13. MAR00204, EC 6.2.1.3
   (7Z)-tetradecenoic acid + ATP + CoA → (7Z)-tetradecenoyl-CoA + AMP + PPi  (cytosol)
   Genes: V3C99_001177 or V3C99_008910 or V3C99_019229

14. MAR00209, EC 6.2.1.3
   ATP + CoA + physeteric acid → 5-tetradecenoyl-CoA + AMP + PPi  (cytosol)
   Genes: V3C99_001177 or V3C99_008910 or V3C99_019229

15. MAR00213, EC 6.2.1.3
   ATP + CoA + pentadecylic acid → AMP + pentadecanoyl-CoA + PPi  (cytosol)
   Genes: V3C99_001177 or V3C99_008910 or V3C99_019229

16. Palmitate:CoA ligase (AMP-forming) (MAR00217), EC 6.2.1.3
   ATP + CoA + palmitate → AMP + palmitoyl-CoA + PPi  (cytosol)
   Genes: V3C99_001177 or V3C99_008910 or V3C99_019229
   Evidence: PMID 8584017, 10548543, 17379924, 17681178

17. MAR00226, EC 6.2.1.3
   ATP + CoA + palmitolate → AMP + palmitoleoyl-CoA + PPi  (cytosol)
   Genes: V3C99_001177 or V3C99_008910 or V3C99_019229
   Evidence: PMID 8584017, 9784915, 10479480

18. MAR00233, EC 6.2.1.3
   7-palmitoleic acid + ATP + CoA → 7-hexadecenoyl-CoA + AMP + PPi  (cytosol)
   Genes: V3C99_001177 or V3C99_008910 or V3C99_019229

19. MAR00237, EC 6.2.1.3
   ATP + CoA + margaric acid → AMP + heptadecanoyl-CoA + PPi  (cytosol)
   Genes: V3C99_001177 or V3C99_008910 or V3C99_019229

20. MAR00241, EC 6.2.1.3
   (10Z)-heptadecenoic acid + ATP + CoA → (10Z)-heptadecenoyl-CoA + AMP + PPi  (cytosol)
   Genes: V3C99_001177 or V3C99_008910 or V3C99_019229

21. MAR00245, EC 6.2.1.3
   9-heptadecylenic acid + ATP + CoA → 9-heptadecenoyl-CoA + AMP + PPi  (cytosol)
   Genes: V3C99_001177 or V3C99_008910 or V3C99_019229

22. MAR00249, EC 6.2.1.3
   ATP + CoA + stearate → AMP + PPi + stearoyl-CoA  (cytosol)
   Genes: V3C99_001177 or V3C99_008910 or V3C99_017659 or V3C99_019229
   Evidence: PMID 8584017

23. MAR00255, EC 6.2.1.3
   (13Z)-octadecenoic acid + ATP + CoA → (13Z)-octadecenoyl-CoA + AMP + PPi  (cytosol)
   Genes: V3C99_001177 or V3C99_008910 or V3C99_019229

24. MAR00259, EC 6.2.1.3
   ATP + cis-vaccenic acid + CoA → AMP + cis-vaccenoyl-CoA + PPi  (cytosol)
   Genes: V3C99_001177 or V3C99_008910 or V3C99_019229

25. MAR00263, EC 6.2.1.3
   ATP + CoA + oleate → AMP + oleoyl-CoA + PPi  (cytosol)
   Genes: V3C99_001177 or V3C99_008910 or V3C99_019229
   Evidence: PMID 8584017

26. MAR00267, EC 6.2.1.3
   ATP + CoA + elaidate → (9E)-octadecenoyl-CoA + AMP + PPi  (cytosol)
   Genes: V3C99_001177 or V3C99_008910 or V3C99_019229

27. MAR00271, EC 6.2.1.3
   (7Z)-octadecenoic acid + ATP + CoA → (13Z)-octadecenoyl-CoA + AMP + PPi  (cytosol)
   Genes: V3C99_001177 or V3C99_008910 or V3C99_019229

28. MAR00275, EC 6.2.1.3
   (6Z,9Z)-octadecadienoic acid + ATP + CoA → (6Z,9Z)-octadecadienoyl-CoA + AMP + PPi  (cytosol)
   Genes: V3C99_001177 or V3C99_008910 or V3C99_019229

29. MAR00279, EC 6.2.1.3
   ATP + CoA + nonadecylic acid → AMP + nonadecanoyl-CoA + PPi  (cytosol)
   Genes: V3C99_001177 or V3C99_008910 or V3C99_019229

30. MAR00283, EC 6.2.1.3
   ATP + CoA + eicosanoate → AMP + eicosanoyl-CoA + PPi  (cytosol)
   Genes: V3C99_001177 or V3C99_008910 or V3C99_019229

31. MAR00289, EC 6.2.1.3
   (13Z)-eicosenoic acid + ATP + CoA → (13Z)-eicosenoyl-CoA + AMP + PPi  (cytosol)
   Genes: V3C99_001177 or V3C99_008910 or V3C99_019229

32. MAR00293, EC 6.2.1.3
   ATP + cis-gondoic acid + CoA → (11Z)-eicosenoyl-CoA + AMP + PPi  (cytosol)
   Genes: V3C99_001177 or V3C99_008910 or V3C99_019229

33. MAR00297, EC 6.2.1.3
   9-eicosenoic acid + ATP + CoA → 9-eicosenoyl-CoA + AMP + PPi  (cytosol)
   Genes: V3C99_001177 or V3C99_008910 or V3C99_019229

34. MAR00301, EC 6.2.1.3
   8,11-eicosadienoic acid + ATP + CoA → (8Z,11Z)-eicosadienoyl-CoA + AMP + PPi  (cytosol)
   Genes: V3C99_001177 or V3C99_008910 or V3C99_019229

35. MAR00305, EC 6.2.1.3
   ATP + CoA + mead acid → (5Z,8Z,11Z)-eicosatrienoyl-CoA + AMP + PPi  (cytosol)
   Genes: V3C99_001177 or V3C99_008910 or V3C99_019229

36. MAR00309, EC 6.2.1.3
   ATP + CoA + heneicosanoic acid → AMP + heneicosanoyl-CoA + PPi  (cytosol)
   Genes: V3C99_001177 or V3C99_008910 or V3C99_019229

37. MAR00313, EC 6.2.1.3
   ATP + behenic acid + CoA → AMP + docosanoyl-CoA + PPi  (cytosol)
   Genes: V3C99_001177 or V3C99_008910 or V3C99_019229

38. MAR00319, EC 6.2.1.3
   ATP + cis-erucic acid + CoA → (13Z)-docosenoyl-CoA + AMP + PPi  (cytosol)
   Genes: V3C99_001177 or V3C99_008910 or V3C99_019229

39. MAR00323, EC 6.2.1.3
   ATP + cis-cetoleic acid + CoA → (11Z)-docosenoyl-CoA + AMP + PPi  (cytosol)
   Genes: V3C99_001177 or V3C99_008910 or V3C99_019229

40. MAR00327, EC 6.2.1.3
   ATP + CoA + tricosanoic acid → AMP + PPi + tricosanoyl-CoA  (cytosol)
   Genes: V3C99_001177 or V3C99_008910 or V3C99_019229

41. MAR00331, EC 6.2.1.3
   ATP + CoA + lignocerate → AMP + PPi + tetracosanoyl-CoA  (cytosol)
   Genes: V3C99_001177 or V3C99_008910 or V3C99_019229

42. MAR00337, EC 6.2.1.3
   ATP + CoA + nervonic acid → (15Z)-tetracosenoyl-CoA + AMP + PPi  (cytosol)
   Genes: V3C99_001177 or V3C99_008910 or V3C99_019229

43. MAR00341, EC 6.2.1.3
   ATP + cerotic acid + CoA → AMP + hexacosanoyl-CoA + PPi  (cytosol)
   Genes: V3C99_001177 or V3C99_008910 or V3C99_019229

44. MAR00345, EC 6.2.1.3
   ATP + CoA + ximenic acid → AMP + hexacosenoyl-CoA + PPi  (cytosol)
   Genes: V3C99_001177 or V3C99_008910 or V3C99_019229

45. MAR00349, EC 6.2.1.3
   ATP + CoA + linolenate → AMP + linolenoyl-CoA + PPi  (cytosol)
   Genes: V3C99_001177 or V3C99_008910 or V3C99_019229

46. MAR00353, EC 6.2.1.3
   ATP + CoA + stearidonic acid → (6Z,9Z,12Z,15Z)-octadecatetraenoyl-CoA + AMP + PPi  (cytosol)
   Genes: V3C99_001177 or V3C99_008910 or V3C99_019229

47. MAR00357, EC 6.2.1.3
   ATP + CoA + omega-3-arachidonic acid → (8Z,11Z,14Z,17Z)-eicosatetraenoyl-CoA + AMP + PPi  (cytosol)
   Genes: V3C99_001177 or V3C99_008910 or V3C99_019229

48. MAR00361, EC 6.2.1.3
   ATP + CoA + EPA → (5Z,8Z,11Z,14Z,17Z)-eicosapentaenoyl-CoA + AMP + PPi  (cytosol)
   Genes: V3C99_001177 or V3C99_008910 or V3C99_019229
   Evidence: PMID 10479480, 9784915

49. MAR00365, EC 6.2.1.3
   ATP + CoA + DPA → (7Z,10Z,13Z,16Z,19Z)-docosapentaenoyl-CoA + AMP + PPi  (cytosol)
   Genes: V3C99_001177 or V3C99_008910 or V3C99_019229

50. MAR00369, EC 6.2.1.3
   (9Z,12Z,15Z,18Z,21Z)-TPA + ATP + CoA → (9Z,12Z,15Z,18Z,21Z)-tetracosapentaenoyl-CoA + AMP + PPi  (cytosol)
   Genes: V3C99_001177 or V3C99_008910 or V3C99_019229

51. MAR00373, EC 6.2.1.3
   (6Z,9Z,12Z,15Z,18Z,21Z)-THA + ATP + CoA → (6Z,9Z,12Z,15Z,18Z,21Z)-tetracosahexaenoyl-CoA + AMP + PPi  (cytosol)
   Genes: V3C99_001177 or V3C99_008910 or V3C99_019229
   Evidence: PMID 9784915

52. MAR00377, EC 6.2.1.3
   ATP + CoA + DHA → (4Z,7Z,10Z,13Z,16Z,19Z)-docosahexaenoyl-CoA + AMP + PPi  (cytosol)
   Genes: V3C99_001177 or V3C99_008910 or V3C99_019229

53. MAR00381, EC 6.2.1.3
   (11Z,14Z,17Z)-eicosatrienoic acid + ATP + CoA → (11Z,14Z,17Z)-eicosatrienoyl-CoA + AMP + PPi  (cytosol)
   Genes: V3C99_001177 or V3C99_008910 or V3C99_019229

54. MAR00385, EC 6.2.1.3
   13,16,19-docosatrienoic acid + ATP + CoA → 13,16,19-docosatrienoyl-CoA + AMP + PPi  (cytosol)
   Genes: V3C99_001177 or V3C99_008910 or V3C99_019229

55. MAR00389, EC 6.2.1.3
   10,13,16,19-docosatetraenoic acid + ATP + CoA → 10,13,16,19-docosatetraenoyl-CoA + AMP + PPi  (cytosol)
   Genes: V3C99_001177 or V3C99_008910 or V3C99_019229

56. MAR00393, EC 6.2.1.3
   12,15,18,21-tetracosatetraenoic acid + ATP + CoA → 12,15,18,21-tetracosatetraenoyl-CoA + AMP + PPi  (cytosol)
   Genes: V3C99_001177 or V3C99_008910 or V3C99_019229

57. MAR00397, EC 6.2.1.3
   ATP + CoA + linoleate → AMP + linoleoyl-CoA + PPi  (cytosol)
   Genes: V3C99_001177 or V3C99_008910 or V3C99_019229
   Evidence: PMID 8584017

58. MAR00401, EC 6.2.1.3
   ATP + CoA + gamma-linolenate → AMP + gamma-linolenoyl-CoA + PPi  (cytosol)
   Genes: V3C99_001177 or V3C99_008910 or V3C99_019229
   Evidence: PMID 8584017

59. MAR00405, EC 6.2.1.3
   ATP + CoA + dihomo-gamma-linolenate → AMP + dihomo-gamma-linolenoyl-CoA + PPi  (cytosol)
   Genes: V3C99_001177 or V3C99_008910 or V3C99_019229

60. Arachidonate:CoA ligase (AMP-forming) (MAR00409), EC 6.2.1.3
   arachidonate + ATP + CoA → AMP + arachidonyl-CoA + PPi  (cytosol)
   Genes: V3C99_001177 or V3C99_008910 or V3C99_019229
   Evidence: PMID 8584017, 12525535, 11889465

61. MAR00413, EC 6.2.1.3
   adrenic acid + ATP + CoA → (7Z,10Z,13Z,16Z)-docosatetraenoyl-CoA + AMP + PPi  (cytosol)
   Genes: V3C99_001177 or V3C99_008910 or V3C99_019229

62. MAR00417, EC 6.2.1.3
   (9Z,12Z,15Z,18Z)-TTA + ATP + CoA → (9Z,12Z,15Z,18Z)-tetracosatetraenoyl-CoA + AMP + PPi  (cytosol)
   Genes: V3C99_001177 or V3C99_008910 or V3C99_019229

63. MAR00421, EC 6.2.1.3
   (6Z,9Z,12Z,15Z,18Z)-TPA + ATP + CoA → (6Z,9Z,12Z,15Z,18Z)-tetracosapentaenoyl-CoA + AMP + PPi  (cytosol)
   Genes: V3C99_001177 or V3C99_008910 or V3C99_019229
   Evidence: PMID 10479480, 9784915

64. MAR00425, EC 6.2.1.3
   (4Z,7Z,10Z,13Z,16Z)-DPA + ATP + CoA → (4Z,7Z,10Z,13Z,16Z)-docosapentaenoyl-CoA + AMP + PPi  (cytosol)
   Genes: V3C99_001177 or V3C99_008910 or V3C99_019229

65. MAR00429, EC 6.2.1.3
   (11Z,14Z)-eicosadienoic acid + ATP + CoA → (11Z,14Z)-eicosadienoyl-CoA + AMP + PPi  (cytosol)
   Genes: V3C99_001177 or V3C99_008910 or V3C99_019229

66. MAR00433, EC 6.2.1.3
   (13Z,16Z)-docosadienoic acid + ATP + CoA → (13Z,16Z)-docosadienoyl-CoA + AMP + PPi  (cytosol)
   Genes: V3C99_001177 or V3C99_008910 or V3C99_019229

67. MAR00437, EC 6.2.1.3
   10,13,16-docosatriynoic acid + ATP + CoA → 10,13,16-docosatrienoyl-CoA + AMP + PPi  (cytosol)
   Genes: V3C99_001177 or V3C99_008910 or V3C99_019229